MNXR129630: aldose reductase

Reaction: 2-Fluoro-D-glucose (MNXM165916) + NADPH (MNXM738702) = 2-Fluoro-D-sorbitol (MNXM165917) + NADP(+) (MNXM5)
Not balanced or not checked.
Compounds:
- 2-Fluoro-D-glucose (MNXM165916; sabiorkM:25183), C6H11FO6, charge 0, SMILES O=C[C@@](O)(F)[C@@H](O)[C@H](O)[C@H](O)CO
- NADPH (MNXM738702; chebi:57783), C21H26N7O17P3, charge -4, SMILES NC(=O)C1=CN([C@@H]2O[C@H](COP(=O)([O-])OP(=O)([O-])OC[C@H]3O[C@@H](N4C=NC5=C4N=CN=C5N)[C@H](OP(=O)([O-])[O-])[C@@H]3O)[C@@H](O)[C@H]2O)C=CC1
- 2-Fluoro-D-sorbitol (MNXM165917; sabiorkM:25218)
- NADP(+) (MNXM5; chebi:58349), C21H25N7O17P3, charge -3, SMILES NC(=O)C1=CC=C[N+]([C@@H]2O[C@H](COP(=O)([O-])OP(=O)([O-])OC[C@H]3O[C@@H](N4C=NC5=C4N=CN=C5N)[C@H](OP(=O)([O-])[O-])[C@@H]3O)[C@@H](O)[C@H]2O)=C1
EC numbers: 1.1.1.21 (aldose reductase)

The same reaction in each source database:
- SABIO-RK 10340: H+ + NADPH + 2-Fluoro-D-glucose = NADP+ + 2-Fluoro-D-sorbitol
